Pathway: peptidoglycan recycling
Organism: Nitrobacter winogradskyi (strain ATCC 25391 / DSM 10237 / CIP 104748 / NCIMB 11846 / Nb-255)

Class: Cell wall biogenesis

Member: Anhydro-N-acetylmuramic acid kinase, gene anmK (Nwi_1667), UniProt Q3SS13, EC 2.7.1.170
  1,6-anhydro-N-acetyl-beta-muramate + ATP + H2O = N-acetyl-D-muramate 6-phosphate + ADP + H(+) [RHEA:24952]
  Function: Catalyzes the specific phosphorylation of 1,6-anhydro-N-acetylmuramic acid (anhMurNAc) with the simultaneous cleavage of the 1,6-anhydro ring, generating MurNAc-6-P. Is required for the utilization of anhMurNAc either imported from the medium or derived from its own cell wall murein, and thus plays a role in cell wall recycling.
  Evidence for the pathway: by sequence model
